Organism: Homo sapiens
Source: UniProt tissue, tissue

Members (3):
IL36A, IL36G, IL36RN

Category: Lesional psoriasis skin